Class: enzyme

Ligands:
Approved drug: phenelzine (inhibitor, inhibition; pKi 5.1; human; PMID 16248836)
Approved drug: voxelotor (inhibitor, inhibition; pIC50 5.1; human; PMID 28337324)
compound 51 [Crosignani et al., 2011] (inhibitor, inhibition; pIC50 7.4; human; PMID 24900284)

Target: CYP2C8
Family: CYP2 family: drug metabolising subset
Genes: human CYP2C8